Pathway figure: High levels of TAGs and DAGs found in SAT compared to VAT
Paper: Distinct infrastructure of lipid networks in visceral and subcutaneous adipose tissues in overweight humans. Anish Zacharia, et al. Am J Clin Nutr. 2020 Oct;112(4):979-990. PMC7528551, F4
Possible Homo sapiens genes, matched automatically to the figure's text: SAT1

Caption: High levels of TAGs and DAGs found in SAT compared to VAT. (A) A metabolic map of the glycerolipid pathway (). The gene expression of enzymes of the pathway as found in the GTEx database is shown as rectangles and the relative lipid accumulation found by our lipidomics study in the main data set is shown as circles. (B–D) The accumulation of glycerolipid groups found by our lipidomics study. Blue lines represent a change of ≥10% in the SAT:VAT ratio. Red lines represent a change of ≤ −10% in the SAT:VAT ratio. Black lines represent a similar accumulation ±10%. n = 17; error bars represent SEMs; 1-tailed paired t test. DAG, diacylglycerol; KEGG, Kyoto Encyclopedia of Genes and Genomes; SAT, subcutaneous adipose tissue; TAG, triacylglycerol; VAT, visceral adipose tissue.
